MNXR206485: reaction in the MetaNetX namespace

Reaction: H(+) [side 1] + ADP [side 1] + pyridoxine [side 1] + phosphate [side 1] = ATP [side 1] + pyridoxine [side 2] + H2O [side 1]
Mass and charge balanced. Transport between compartments.

The same reaction in each source database:
- VMH PYDXNabc: Water [cytosol] + ATP [cytosol] + Pyridoxine [extracellular] => h [cytosol] + ADP [cytosol] + hydrogenphosphate [cytosol] + Pyridoxine [cytosol]
- VMH PYDXNabcpp: Water [cytosol] + ATP [cytosol] + Pyridoxine [periplasm] => h [cytosol] + ADP [cytosol] + hydrogenphosphate [cytosol] + Pyridoxine [cytosol]
